Type: phenotype
Organism: Homo sapiens

Curated causal relations that act on it:
- U1 snRNP complex (complex: SNRNP70, SNRPA, SNRPC, SNRPB, SNRPE, SNRPF, SNRPG, SNRPD1, SNRPD2, SNRPD3) up-regulates [this phenotype] (indirect).
  Evidence (PMID 30765414; Homo sapiens): The major spliceosomal building blocks are the U1, U2, U4/U6, and U5 small nuclear ribonucleoproteins (snRNPs). Each consists of a small nuclear RNA (snRNA) (or two, in the case of U4/U6), seven Sm proteins that form a ring (or seven Lsm proteins in the case of U6), and a variable number of snRNP-specific proteins (Fig. 1F) (Will and Lührmann 2011). Under splicing conditions, the U4/U6 and U5 snRNPs form a 25S U4/U6.U5 tri-snRNP, in which the U4 and U6 snRNAs are base-paired, forming a three-way junction.
- U2 snRNP complex (complex: HTATSF1, SF3B1, SNRPB2, SNRPA1, SNRPB, SNRPE, SNRPF, SNRPG, SNRPD1, SNRPD2, SNRPD3, SF3A3, SF3B2, SF3B3, SF3B4, SF3A2, SF3A1, DDX46, PHF5A, SNIP1, BUD13, SF3B5, RBMX2, SF3B6) up-regulates [this phenotype] (indirect).
  Evidence (PMID 30765414; Homo sapiens): The major spliceosomal building blocks are the U1, U2, U4/U6, and U5 small nuclear ribonucleoproteins (snRNPs). Each consists of a small nuclear RNA (snRNA) (or two, in the case of U4/U6), seven Sm proteins that form a ring (or seven Lsm proteins in the case of U6), and a variable number of snRNP-specific proteins (Fig. 1F) (Will and Lührmann 2011). Under splicing conditions, the U4/U6 and U5 snRNPs form a 25S U4/U6.U5 tri-snRNP, in which the U4 and U6 snRNAs are base-paired, forming a three-way junction.
- U4/U6.U5 snRNP complex (complex: SNRNP27, LSM3, PRPF6, PRPF8, LSM8, DDX23, SNRPE, PRPF4, SNU13, PRPF3, SNRPA, LSM6, SNRPF, LSM7, LSM5, SNRPB, RBM42, USP39, SNRPD1, LSM2, EFTUD2, SART1, SNRPD2, SNRNP200, SNRPD3, SNRPG, LSM4, PRPF31, SNRNP40, TXNL4A) up-regulates [this phenotype] (indirect).
  Evidence (PMID 30765414; Homo sapiens): The major spliceosomal building blocks are the U1, U2, U4/U6, and U5 small nuclear ribonucleoproteins (snRNPs). Each consists of a small nuclear RNA (snRNA) (or two, in the case of U4/U6), seven Sm proteins that form a ring (or seven Lsm proteins in the case of U6), and a variable number of snRNP-specific proteins (Fig. 1F) (Will and Lührmann 2011). Under splicing conditions, the U4/U6 and U5 snRNPs form a 25S U4/U6.U5 tri-snRNP, in which the U4 and U6 snRNAs are base-paired, forming a three-way junction.

Regulated entity: RNA_splicing
Identifier: SIGNOR-PH201